Lipoprotein biosynthesis (diacylglyceryl transfer) in Xanthomonas oryzae pv. oryzae (strain KACC10331 / KXO85)

Class: Protein modification

Member: Phosphatidylglycerol--prolipoprotein diacylglyceryl transferase, gene lgt (XOO3753), UniProt Q5GWB4, EC 2.5.1.145
  L-cysteinyl-[prolipoprotein] + a 1,2-diacyl-sn-glycero-3-phospho-(1'-sn-glycerol) = an S-1,2-diacyl-sn-glyceryl-L-cysteinyl-[prolipoprotein] + sn-glycerol 1-phosphate + H(+) [RHEA:56712]
  Location: Cell inner membrane; Multi-pass membrane protein
  Evidence for the pathway: by sequence model
